Enzyme: histidinol-phosphate transaminase
EC 2.6.1.9
Class: Transferases > Transferring nitrogenous groups > Transaminases
Systematic name: L-histidinol-phosphate:2-oxoglutarate aminotransferase
Also called: imidazolylacetolphosphate transaminase; glutamic-imidazoleacetol phosphate transaminase; histidinol phosphate aminotransferase; imidazoleacetol phosphate transaminase; L-histidinol phosphate aminotransferase; histidine:imidazoleacetol phosphate transaminase; IAP transaminase; imidazolylacetolphosphate aminotransferase

Reaction
L-histidinol phosphate + 2-oxoglutarate = 3-(imidazol-4-yl)-2-oxopropyl phosphate + L-glutamate

Reactions in KEGG
L-Phenylalanine + 2-Oxoglutarate <=> Phenylpyruvate + L-Glutamate (R00694)
L-Tyrosine + 2-Oxoglutarate <=> 3-(4-Hydroxyphenyl)pyruvate + L-Glutamate (R00734)
L-Histidinol phosphate + 2-Oxoglutarate <=> 3-(Imidazol-4-yl)-2-oxopropyl phosphate + L-Glutamate (R03243)

Substrates
L-histidinol phosphate; 2-oxoglutarate

Products
3-(imidazol-4-yl)-2-oxopropyl phosphate; L-glutamate

Pathways
Histidine metabolism (map00340)
Tyrosine metabolism (map00350)
Phenylalanine metabolism (map00360)
Phenylalanine, tyrosine and tryptophan biosynthesis (map00400)
Novobiocin biosynthesis (map00401)
Tropane, piperidine and pyridine alkaloid biosynthesis (map00960)
Metabolic pathways (map01100)
Biosynthesis of secondary metabolites (map01110)

Comment
A pyridoxal-phosphate protein.

Orthologs
histidinol-phosphate aminotransferase (hisC, K00817): budding yeast HIS5; Arabidopsis HISN6B, HPA1; E. coli hisC

History
EC 2.6.1.9 created 1961

References
AMES BN and HORECKER BL. The biosynthesis of histidine:  imidazoleacetol phosphate transaminase. J Biol Chem 220:113-28 (1956) PMID:13319331
Martin RG and Goldberger RF. Imidazolylacetolphosphate:L-glutamate aminotransferase. Purification and physical properties. J Biol Chem 242:1168-74 (1967) PMID:5337155
